FAS signaling pathway (CD95)
Signed pathway graph from NCI-PID. Organism: Homo sapiens.

- FAS/FADD is a complex of FADD, FAS
- PTPN13 inhibits (-) HGF/MET; FASLG/FAS/FADD/FAF1/Caspase 8; FASLG/FAS/FADD/FAF1
- FAIM3 inhibits (-) CASP8; FASLG/FAS/FADD/FAF1
- FASLG/FAS/FADD/FAF1 is a complex of FAF1, FADD, FASLG, FAS
- CASP8 activates or gives rise to (+) BID; CASP7; CASP3
- BID promotes (+) activation of caspase activity by cytochrome c (process)
- FAS/FADD/MET is a complex of FADD, FAS, MET
- BCL2 inhibits (-) CASP3
- CASP3 activates or gives rise to (+) RB1; SPTAN1; PAK2; PRKDC; CASP6; ARHGDIB; RFC1; PARP1; GSN; DFFB; DFFA
- DFFB promotes (+) DNA fragmentation during apoptosis (process)
- ICAD/CAD is a complex of DFFB, DFFA
- GSN suppresses (-) actin filament polymerization (process)
- CASP6 activates or gives rise to (+) LMNA
- PAK2 activates or gives rise to (+) MAP3K1
- HGF/MET is a complex of HGF, MET
- MAP3K7 activates or gives rise to (+) MAP2K4
- CFLAR/RIP1 is a complex of RIPK1, CFLAR
- CFLAR/RIP1 activates or gives rise to (+) FASLG/FAS/FADD/FAF1/Caspase 8; FASLG/FAS/FADD/FAF1/Caspase 10
- CFLAR/RIP1 inhibits (-) NFKB1
- FASLG/FAS/FADD/FAF1/Caspase 10 is a complex of FAF1, CASP10, FADD, FASLG, FAS
- FASLG/FAS/FADD/FAF1/Caspase 10 activates or gives rise to (+) mol:ceramide; CASP7; MAP2K4; NFKB1
- NFKB1 activates or gives rise to (+) CHUK
- NFKB1 activates transcription of (+) IL6
- CASP7 activates or gives rise to (+) MAP3K1
- mol:ceramide activates or gives rise to (+) MAP3K1
- MAP3K1 activates or gives rise to (+) MAP2K4
- MAP3K1 inhibits (-) MAP2K4
- MAP2K4 activates or gives rise to (+) MAPK8
- MAPK8 activates transcription of (+) IL6
- FASLG/FAS/FADD/FAF1/Caspase 8 is a complex of FAF1, CASP8, FADD, FASLG, FAS

Genes (36): ARHGDIB, BCL2, BID, CAD, CASP10, CASP3, CASP6, CASP7, CASP8, CFLAR, CHUK, DFFA, DFFB, FADD, FAF1, FAS, FASLG, FCMR, GSN, HGF, IL6, LMNA, MAP2K4, MAP3K1, MAP3K7, MAPK8, MET, NFKB1, PAK2, PARP1, PRKDC, PTPN13, RB1, RFC1, RIPK1, SPTAN1